Candidate Homo sapiens genes, from OCR of the figure and alias matching: HDAC5, CDK5, FOSB

Caption: Drug-induced signaling events are depicted for cocaine/amphetamine, ethanol, and an inhalant, benzyl alcohol. Cocaine and amphetamine can increase cAMP levels in striatum, which activates protein kinase A (PKA) and leads to phosphorylation of its targets. This includes the cAMP response element binding protein (CREB), the phosphorylation of which induces its association with the histone acetyltransferase, CREB binding protein (CBP) to acetylate histones and facilitate gene activation. This is known to occur on many genes including fosB and c-fos in response to psychostimulant exposure. ΔFosB is also upregulated by chronic psychostimulant treatments, and is known to activate certain genes (e.g., cdk5) where it recruits the SWI-SNF chromatin remodeling enzyme, BRG1, and represses others (e.g., c-fos) where it recruits HDAC1. This repression of c-fos also involves increased repressive histone methylation, which is thought to occur via the induction of specific histone methyltransferases. It is not yet known how cocaine regulates histone demethylases (HDM) or DNA methyltransferases (DNMTs). Cocaine also activates the mitogen activated protein kinase (MAPK) cascade, which through MSK1 can phosphorylate CREB and histone H3 at serine 10. Cocaine promotes H3 phosphorylation via a distinct pathway, whereby PKA activates protein phosphatase 2A, leading to the dephosphorylation of serine 97 of DARPP32. This causes DARPP32 to accumulate in the nucleus and inhibit protein phosphatase 1 (PP1) which normally dephosphorylates H3. Chronic exposure to psychostimulants is also known to increase glutamatergic stignaling from the prefrontal cortex to the NAc. Glutamatergic signaling elevates Ca2+ levels in NAc synapses and activates CaMK (calcium/calmodulin protein kinases) signaling, which, in addition to phosphorylating CREB, also phosphorylates HDAC5. This results in nuclear export of HDAC5 and increased histone acetylation on its target genes (e.g., NK1R [NK1 or substance P receptor). Acute ethanol has been shown to reduce histone acetylation by increasing HDAC activity, while withdrawal from chronic ethanol increases histone acetylation by reducing HDAC activity. The organic solvent, benzyl alcohol, which is used to study the tolerance effects of inhalants, rapidly induces histone acetylation on the Ca2+-activated K+ channel, slo, to facilitate CREB-dependent transcription. Figure was modified with permission from [].
Paper: Histone Acetylation in Drug Addiction. William Renthal, et al. Semin Cell Dev Biol. ;20(4):387-394. PMC2704458, Figure 2
Pathway figure: Histone Acetylation in Drug Addiction
